TRNA-queuosine biosynthesis in Maricaulis maris (strain MCS10) (Caulobacter maris)

Class: tRNA modification

Member: S-adenosylmethionine:tRNA ribosyltransferase-isomerase, gene queA (Mmar10_1867), UniProt Q0ANH8, EC 2.4.99.17
  7-aminomethyl-7-carbaguanosine(34) in tRNA + S-adenosyl-L-methionine = epoxyqueuosine(34) in tRNA + adenine + L-methionine + 2 H(+) [RHEA:32155]
  Location: Cytoplasm
  Evidence for the pathway: by sequence model
Member: NADPH-dependent 7-cyano-7-deazaguanine reductase, gene queF (Mmar10_1060), UniProt Q0AQT4, EC 1.7.1.13
  7-aminomethyl-7-carbaguanine + 2 NADP(+) = 7-cyano-7-carbaguanine + 2 NADPH + 3 H(+) [RHEA:13409]
  Location: Cytoplasm
  Function: Catalyzes the NADPH-dependent reduction of 7-cyano-7-deazaguanine (preQ0) to 7-aminomethyl-7-deazaguanine (preQ1).
  Evidence for the pathway: by sequence model
